# KDO2-lipid A 1-diphosphate
KEGG compound C21157
Also called: alpha-Kdo-(2->4)-alpha-Kdo-(2->6)-lipid A 1-diphosphate

[Properties]
* Formula: C110H203N2O42P3
* Exact mass: 2317.3023
* Mol weight: 2318.69

[Reactions]
* di-trans,poly-cis-Undecaprenyl diphosphate + KDO2-lipid A <=> di-trans,poly-cis-Undecaprenyl phosphate + KDO2-lipid A 1-diphosphate (R11186, EC 2.7.4.29)

[Pathways]
* Lipopolysaccharide biosynthesis (map00540)

[Classification]
* Lipids > SL  Saccharolipids > SL02 Acylaminosugar glycans

[Cross-references]
* PubChem: 313369417
